ic_1306: Methionine Metabolism
Organism: Escherichia coli CFT073
14 reactions and 13 genes.

1. S-adenosylhomocysteine nucleosidase, EC 3.2.2.9
   S-Adenosyl-L-homocysteine + H2O => Adenine + S-Ribosyl-L-homocysteine  (cytosol)
   Genes: C_RS00900

2. S-ribosylhomocysteine cleavage enzyme, EC 4.4.1.21
   S-Ribosyl-L-homocysteine => 4,5-dihydroxy-2,3-pentanedione + L-Homocysteine  (cytosol)
   Genes: C_RS15405

3. 4,5-dihydroxy-2,3-pentanedione cyclization (spontaneous)
   4,5-dihydroxy-2,3-pentanedione => (2R,4S)-2-methyl-2,4-dihydroxydihydrofuran-3-one  (cytosol)
   Genes: none (spontaneous)

4. (2R,4S)-2-methyl-2,3,3,4-tetrahydroxytetrahydrofuran synthesis (spontaneous)
   H2O + (2R,4S)-2-methyl-2,4-dihydroxydihydrofuran-3-one => (2R,4S)-2-methyl-2,3,3,4-tetrahydroxytetrahydrofuran  (cytosol)
   Genes: none (spontaneous)

5. 4,5-dihydroxy-2,3-pentanedione cyclization (spontaneous)
   4,5-dihydroxy-2,3-pentanedione => H2O + 4-hydroxy-5-methyl-3(2H)-furanone  (cytosol)
   Genes: none (spontaneous)

6. Methionine synthase, EC 2.1.1.13
   5-Methyltetrahydrofolate + L-Homocysteine => H+ + L-Methionine + 5,6,7,8-Tetrahydrofolate  (cytosol)
   Genes: C_RS23570 or C_RS22450

7. Methionine oxidation (spontaneous)
   Hydrogen peroxide + L-Methionine => H2O + L-Methionine Sulfoxide  (cytosol)
   Genes: none (spontaneous)

8. L-methionine-S-oxide reductase, EC 1.8.4.14, 1.8.4.13
   L-Methionine Sulfoxide + Reduced thioredoxin => H2O + L-Methionine + Oxidized thioredoxin  (cytosol)
   Genes: (C_RS25110 and C_RS14755) or (C_RS25110 and C_RS22185)

9. Methionine oxidation 2 (spontaneous)
   Hydrogen peroxide + L-Methionine => H2O + L-methionine-R-sulfoxide  (cytosol)
   Genes: none (spontaneous)

10. L-methionine-R-sulfoxide reductase, EC 1.8.4.14
   L-methionine-R-sulfoxide + Reduced thioredoxin => H2O + L-Methionine + Oxidized thioredoxin  (cytosol)
   Genes: (C_RS10325 and C_RS14755) or (C_RS10325 and C_RS22185)

11. Methionine adenosyltransferase, EC 2.5.1.6
   ATP + H2O + L-Methionine => S-Adenosyl-L-methionine + Phosphate + Diphosphate  (cytosol)
   Genes: C_RS16750

12. Homoserine O-succinyltransferase, EC 2.3.1.46
   L-Homoserine + Succinyl-CoA => CoA + O-Succinyl-L-homoserine  (cytosol)
   Genes: C_RS23545

13. O-succinylhomoserine lyase (L-cysteine), EC 2.5.1.48
   L-Cysteine + O-Succinyl-L-homoserine => L-Cystathionine + H+ + Succinate  (cytosol)
   Genes: C_RS23120

14. Cystathionine b-lyase, EC 4.4.1.8
   L-Cystathionine + H2O => L-Homocysteine + Ammonium + Pyruvate  (cytosol)
   Genes: C_RS09500 or C_RS17765

Genes: C_RS00900, C_RS09500, C_RS17765, C_RS23545, C_RS16750, C_RS10325, C_RS14755, C_RS22185, C_RS23570, C_RS22450, C_RS25110, C_RS23120, C_RS15405